Organism: Pseudomonas aeruginosa PAO1
General function: Involved in sulfite reductase (NADPH) activity
Specific function: Component of the sulfite reductase complex that catalyzes the 6-electron reduction of sulfite to sulfide. This is one of several activities required for the biosynthesis of L- cysteine from sulfate

## Reactions
Sulfite + 3 NADPH + 5 Hydrogen ion => 3 Water + NADP + Hydrogen sulfide
Sulfide + Water + 3 NADP => Sulfite + 3 NADPH
Riboflavin + NADPH + 2 Hydrogen ion => Riboflavin reduced + NADP

## Metabolites
FAD; FADH2; Flavin Mononucleotide; FMNH; Hydrogen ion; Hydrogen sulfide; NADP; NADPH; Reduced riboflavin; Riboflavin; Sulfide; Sulfite; Water

## Gene Ontology
Component: macromolecular complex; protein complex; sulfite reductase complex (NADPH)
Function: 4 iron, 4 sulfur cluster binding; binding; catalytic activity; cation binding; heme binding; ion binding; iron ion binding; iron-sulfur cluster binding; metal cluster binding; metal ion binding; NADP or NADPH binding; nucleotide binding; oxidoreductase activity; oxidoreductase activity, acting on a sulfur group of donors, NAD or NADP as acceptor; oxidoreductase activity, acting on NADH or NADPH; sulfite reductase (NADPH) activity; transition metal ion binding
Process: cellular amino acid and derivative metabolic process; cellular amino acid biosynthetic process; cellular amino acid metabolic process; cellular metabolic process; metabolic process; oxidation reduction

Protein: Sulfite reductase [NADPH] hemoprotein beta-component (cysI, PA1838); also called SiR-HP, SiRHP